Aurora Kinase A in Neuroblastoma (SBML model, repository sybila/biodivine-boolean-models)

Publication: PMID 26616283

Aurora Kinase A (AURKA) is often overexpressed in neuroblastoma (NB) with poor outcome. The causes of AURKA overexpression in NB are unknown. Here, we describe a gene regulatory network consisting of core regulators of AURKA protein expression and activation during mitosis to identify potential causes. This network was transformed to a dynamic Boolean model. Simulated activation of the serine/threonine protein kinase Greatwall (GWL, encoded by MASTL) that attenuates the pivotal AURKA inhibitor PP2A, predicted stabilization of AURKA. Consistent with this notion, gene set enrichment analysis showed enrichment of mitotic spindle assembly genes and MYCN target genes in NB with high GWL/MASTL expression. In line with the prediction of GWL/MASTL enhancing AURKA, elevated expression of GWL/MASTL was associated with NB risk factors and poor survival of patients. These results establish Boolean network modeling of oncogenic pathways in NB as a useful means for guided discovery in this enigmatic cancer.

Compartments: extracellular; cytosol

Species
- GSK3B [extracellular]: symbol S_3; fixed. Glycogen synthase kinase-3 beta Uniprot ID: P49841 Gene Name: GSK3B Gene ID: 2932
- MTCanAct [extracellular]: symbol S_4; fixed. The possible activation of PLK1 by microtubule (MT)
- AJUBA [extracellular]: symbol S_10; fixed. LIM domain-containing protein ajuba/ sprindle pole protein Uniprot ID: Q96IF1 Gene Name: AJUBA Gene ID: 84962
- STMNCanAct [extracellular]: symbol S_12; fixed. The concentration of STMN required to regulate PLK1. Protein: Stathmin UniProt ID: P16949 Gene: STMN1 Gene ID: 3925
- MT [cytosol]: symbol S_1; initial 0; levels 0-1. Microtubule
- hCPEB [cytosol]: symbol S_2; initial 0; levels 0-1. Cytoplasmic polyadenylation element-binding protein 1 Uniprot ID: Q9BZB8 Gene Name: CPEB1 Gene ID: 64506
- AURKAPresent [cytosol]: symbol S_5; initial 0; levels 0-1. Aurora Kinase A presence Gene Name: AURKA Uniprot ID: O14965 Gene ID: 6790
- ENSA [cytosol]: symbol S_6; initial 0; levels 0-1. Alpha-Endosulfine Uniprot ID: O43768 Gene Name: ENSA Gene ID: 2029
- Cytokinesis [cytosol]: symbol S_7; initial 0; levels 0-1. Last process required for cell cycle division The physical division into two daughter cells
- BORA [cytosol]: symbol S_8; initial 0; levels 0-1. Protein aurora borealis/ spindle pole protein Uniprot ID: Q6PGQ7 Gene Name: BORA Gene ID: 79866
- NEDD9 [cytosol]: symbol S_9; initial 0; levels 0-1. Enhancer of filamentation 1/ Spindle Protein Uniprot ID: Q14511 Gene Name: NEDD9 Gene ID: 4739
- CDK1CCNBComplex [cytosol]: symbol S_11; initial 0; levels 0-1. CDK1 bound to CCNB Gene Name: CDK1 Gene Name: CCNB1 Protein: G2/mitotic-specific cyclin-B1 Uniprot ID: P14635 Protein: Cyclin-dependent kinase 1 Uniprot ID: P06493 Gene ID: 983 Gene ID: 891
- WEE1 [cytosol]: symbol S_13; initial 0; levels 0-1. Wee1-like protein kinase Uniprot ID: P30291 Gene Name: WEE1 Gene ID: 7465
- CDC25B [cytosol]: symbol S_14; initial 0; levels 0-1. M-phase inducer phosphatase 2 Uniprot ID: P30305 Gene Name: CDC25B Gene ID: 994
- SpindleAssembly [cytosol]: symbol S_15; initial 0; levels 0-1. mitotic spindle assembly
- TPX2 [cytosol]: symbol S_16; initial 0; levels 0-1. Targeting protein for Xklp2 / Spindle Protein Uniprot ID: Q9ULW0 Gene Name: TPX2
- CentrosomeMat [cytosol]: symbol S_17; initial 0; levels 0-1. Centrosome maturation
- AURKAActive [cytosol]: symbol S_18; initial 0; levels 0-1. Aurora Kinase A Active Form Uniprot ID: O14965 Gene Name: AURKA Gene ID: 6790
- STMN [cytosol]: symbol S_19; initial 0; levels 0-1. Stathmin Uniprot ID: P16949 Gene Name: STMN1 Gene ID: 3925
- PP1 [cytosol]: symbol S_20; initial 0; levels 0-1. Serine/threonine-protein phosphatase PP1-alpha catalytic subunit Uniprot ID: P62136 Gene Name: PPP1CA Gene ID: 5499
- GWL_MASTL [cytosol]: symbol S_21; initial 0; levels 0-1. Serine/threonine-protein kinase greatwall Uniprot ID: Q96GX5 Gene Name: MASTL Gene ID: 84930
- PLK1 [cytosol]: symbol S_22; initial 0; levels 0-1. Serine/threonine-protein kinase PLK1 / polo-like kinase Uniprot ID: P53350 Gene Name: PLK1 Gene ID: 5499
- PP2A [cytosol]: symbol S_23; initial 0; levels 0-1. Serine/threonine-protein phosphatase 2A catalytic subunit alpha isoform Uniprot ID: P67775 Gene Name: PPP2CA Gene ID: 5515

Logical rules
- MT [cytosol]: level 1 if not (S_19 = 1); otherwise 0
   inputs: STMN [cytosol] (inhibits)
   STMN inhibits MT.
- hCPEB [cytosol]: level 1 if S_18 = 1; otherwise 0
   inputs: AURKAActive [cytosol] (activates)
   AURKAActive activates hCPEB.
- AURKAPresent [cytosol]: level 1 if not (S_23 = 1); otherwise 0
   inputs: PP2A [cytosol] (inhibits)
   PP2A inhibits AURKAPresent.
- ENSA [cytosol]: level 1 if S_21 = 1; otherwise 0
   inputs: GWL_MASTL [cytosol] (activates)
   GWL_MASTL activates ENSA.
- Cytokinesis [cytosol]: level 1 if S_15 = 1 and not (S_17 = 1); otherwise 0
   inputs: SpindleAssembly [cytosol] (activates), CentrosomeMat [cytosol] (inhibits)
   SpindleAssembly activates Cytokinesis. CentrosomeMat inhibits Cytokinesis and is dominant to SpindleAssembly.
- BORA [cytosol]: level 1 if S_3 = 1 and not (S_22 = 1 and S_7 = 1); otherwise 0
   inputs: PLK1 [cytosol] (inhibits), Cytokinesis [cytosol] (inhibits), GSK3B [extracellular] (activates)
   GSK3B activates BORA. PLK1 inhibits BORA when cytokinesis is active and is dominant to GSK3B.
- NEDD9 [cytosol]: level 1 if S_18 = 1; otherwise 0
   inputs: AURKAActive [cytosol] (activates)
   AURKAActive activates NEDD9.
- CDK1CCNBComplex [cytosol]: level 1 if S_2 = 1 and not (S_7 = 1) or S_14 = 1 and not (S_7 = 1) or not (S_2 = 1 or S_14 = 1 or S_7 = 1 or S_13 = 1); otherwise 0
   inputs: hCPEB [cytosol] (activates), CDC25B [cytosol] (activates), Cytokinesis [cytosol] (inhibits), WEE1 [cytosol] (inhibits)
   CDC25B and hCPEB activate CDK1CCNBComplex. Cytokinesis inhibits CDK1CCNBComplex and is dominant to CDC25B and hCPEB. CDK1CCNBComplex is active when all positive and negative regulators are inactive. WEE1 inhibits CDK1CCNBComplex but is not dominant to CDC25B and hCPEB.
- WEE1 [cytosol]: level 1 if not (S_22 = 1); otherwise 0
   inputs: PLK1 [cytosol] (inhibits)
   PLK1 inhibits WEE1.
- CDC25B [cytosol]: level 1 if S_22 = 1 and not (S_7 = 1) or S_18 = 1 and not (S_7 = 1); otherwise 0
   inputs: PLK1 [cytosol] (activates), AURKAActive [cytosol] (activates), Cytokinesis [cytosol] (inhibits)
   AURKAActive and PLK1 activate CDC25B. Cytokinesis inhibit CDC25B and is dominant to AURKAActive and PLK1.
- SpindleAssembly [cytosol]: level 1 if S_17 = 1 and not (S_7 = 1); otherwise 0
   inputs: CentrosomeMat [cytosol] (activates), Cytokinesis [cytosol] (inhibits)
   CentrosomeMat activates SpindleAssembly. Cytokinesis inhibits SpindleAssembly and is dominant to CentrosomeMat.
- TPX2 [cytosol]: level 1 if S_22 = 1; otherwise 0
   inputs: PLK1 [cytosol] (activates)
   PLK1 activates TPX2.
- CentrosomeMat [cytosol]: level 1 if S_11 = 1 and not (S_15 = 1); otherwise 0
   inputs: SpindleAssembly [cytosol] (inhibits), CDK1CCNBComplex [cytosol] (activates)
   CDK1CCNBComplex activates CentrosomeMat. SpindleAssembly inhibits CentrosomeMat and is dominant to CDK1CCNBComplex.
- AURKAActive [cytosol]: level 1 if S_16 = 1 and S_5 = 1 and not (S_20 = 1 and S_18 = 1) or S_10 = 1 and (S_8 = 1 and S_5 = 1 or S_9 = 1 and S_5 = 1) and not (S_20 = 1 and S_18 = 1); otherwise 0
   inputs: PP1 [cytosol] (inhibits), AJUBA [extracellular] (activates), AURKAActive [cytosol] (inhibits), BORA [cytosol] (activates), NEDD9 [cytosol] (activates), AURKAPresent [cytosol] (activates), TPX2 [cytosol] (activates)
   PP1 inhibits AURKAActive when is AURKAActive is active and is dominant to AJUBA and PP1. AJUBA activates AURAActive when either BORA and AURKAPresent are active or when NEDD9 and AURKAPresent are active. TPX2 activates AURKAActive when AURKAPresent is active.
- STMN [cytosol]: level 1 if not (S_18 = 1); otherwise 0
   inputs: AURKAActive [cytosol] (inhibits)
   AURKAActive inhibit STMN.
- PP1 [cytosol]: level 1 if not (S_18 = 1 or S_11 = 1 or S_7 = 1); otherwise 0
   inputs: AURKAActive [cytosol] (inhibits), CDK1CCNBComplex [cytosol] (inhibits), Cytokinesis [cytosol] (inhibits)
   AURKAActive, CDK1CCNBComplex, and Cytokinesis inhibit PP1.
- GWL_MASTL [cytosol]: level 1 if S_11 = 1 and not (S_23 = 1); otherwise 0
   inputs: PP2A [cytosol] (inhibits), CDK1CCNBComplex [cytosol] (activates)
   CDK1CCNBComplex activates GWL_MASTL. PP2A inhibits GWL_MASTL and is dominant to CDK1CCNBComplex.
- PLK1 [cytosol]: level 1 if S_18 = 1 or S_12 = 1 and not (S_19 = 1) or S_1 = 1 and S_4 = 1; otherwise 0
   inputs: STMN [cytosol] (inhibits), MTCanAct [extracellular] (activates), AURKAActive [cytosol] (activates), STMNCanAct [extracellular] (activates), MT [cytosol] (activates)
   AURKAActive activates PLK1. MT activates PLK1 when MTCanAct is active. STMNCanAct activates PLK1 when STMN is inactive.
- PP2A [cytosol]: level 1 if S_20 = 1 and not (S_6 = 1); otherwise 0
   inputs: PP1 [cytosol] (activates), ENSA [cytosol] (inhibits)
   PP1 activates PP2A. ENSA inhibit PP2A and is dominant to PP1.